Pathway figure: Schematic figure representing skeletal muscle dysfunction in type 1 diabetes mellitus and possible therapeutic approaches targeting skeletal muscle
Paper: Skeletal muscle as a therapeutic target for delaying type 1 diabetic complications. Samantha K Coleman, et al. World J Diabetes. 2015 Dec 10;6(17):1323-1336. PMC4673386, Figure 1
Possible Homo sapiens genes, matched automatically to the figure's text: ADIPOQ, INSR, NUCB2, SLC2A4

Caption: Schematic figure representing skeletal muscle dysfunction in type 1 diabetes mellitus and possible therapeutic approaches targeting skeletal muscle. (1) In T1DM, due to dyslipidemia and/or the reduced ability for muscle to uptake carbohydrates, an increased amount of non-esterified fatty acids (NEFA) are shuttled into the skeletal muscle. The majority of this excess fat is deposited in the form of intramyocellular lipid droplets (IMCLs) as there is a reduced ability to efficiently oxidize lipids due to impairments to oxidative capacity. An increased amount of metabolic stress and reactive oxygen species (ROS) production within the mitochondria is observed in T1DM and appears to be a causative factor; (2) T1DM also induces dysfunction with regard to the vasculature network. There is a thickening of the basement membrane and downregulation of angiogenesis resulting in a decreased capillary-to-fiber ratio. Impairments to microvasculature have also been linked with generation of macrovascular complications (e.g., atherosclerosis), a serious long-term diabetic complication; and (3) Insulin resistance results in disruptions to the insulin signalling pathway. Improper insulin signalling prevents excess glucose in the blood from being taken up by the muscle via decreased translocation of the GLUT4 glucose transporter. Our proposed treatments of exercise, myostatin inhibition, leptin and adiponectin target the specific pathways mentioned above in skeletal muscle. We hypothesize that if diabetic myopathy is attenuated it will allow muscle to contribute a greater amount towards reducing hyperglycemia. Since muscle is an important large metabolic organ, if skeletal muscle health was improved there would be resultant decreases in oxidative stress, improvements to glycemic control and a reduction in the need for exogenous insulin. T1DM: Type 1 diabetes mellitus; GLUT4: Glucose transporter type 4.
